Type: protein
Organism: Homo sapiens

Curated causal relations that act on it:
- FYN (Tyrosine-protein kinase Fyn) down-regulates [this protein] by phosphorylation at Tyr21 (VSSDAEEyQPPIWKS).
  Evidence (PMID 17560670; Homo sapiens): Ere we report that beta2-chimaerin is tyrosine-phosphorylated by src-family kinases (sfks) upon cell stimulation with epidermal growth factor (egf). these results suggest tyr-21 phosphorylation as a novel, sfk-dependent mechanism that negatively regulates beta2-chimaerin rac-gap activity.
- LCK (Tyrosine-protein kinase Lck) down-regulates the activity of [this protein] by phosphorylation at Tyr153 (KMTTNPIyEHIGYAT).
  Evidence (PMID 19201754; Homo sapiens, JURKAT cell): We now demonstrate Lck-dependent phosphorylation of beta2-chimaerin in response to TCR triggering. We identify Tyr-153 as the Lck-dependent phosphorylation residue and show that its phosphorylation negatively regulates membrane stabilization of beta2-chimaerin, decreasing its GAP activity to Rac.
- PRKCD (Protein kinase C delta type) down-regulates [this protein] by phosphorylation at Ser171 (EKVSRRLsRSKNEPR).
  Evidence (PMID 20335173; Homo sapiens): A novel cross-talk in diacylglycerol signaling: the rac-gap beta2-chimaerin is negatively regulated by protein kinase cdelta-mediated phosphorylation. phosphorylation of beta2-chimaerin on ser(169) located in the sh2-c1 domain linker region via protein kinase cdelta, which retained beta2-chimaerin in the cytosol and prevented its c1 domain-mediated translocation to membranes
- SRC (Proto-oncogene tyrosine-protein kinase Src) down-regulates [this protein] by phosphorylation at Tyr21 (VSSDAEEyQPPIWKS).
  Evidence (PMID 17560670; Homo sapiens): Here we report that beta2-chimaerin is tyrosine-phosphorylated by src-family kinases (sfks) upon cell stimulation with epidermal growth factor (egf). Mutational analysis identified tyr-21 in the n-terminal regulatory region as a major phosphorylation site. these results suggest tyr-21 phosphorylation as a novel, sfk-dependent mechanism that negatively regulates beta2-chimaerin rac-gap activity.

Regulated entity: CHN2
Identifier: P52757
Protein name: Beta-chimaerin